Organism: Homo sapiens

Regulation collected from pathway and interaction resources:
- Binding partners, no direction known: CLEC4E [HuRI, IntAct; PMID 32296183]; MSR1 [HuRI, IntAct; PMID 25416956, 31515488, 32296183]; STX1A [HuRI, IntAct; PMID 32296183]

Intercellular roles and location: intracellular, plasma membrane, transmembrane

Target: NKG7
Identifier: Q16617
Protein name: Protein NKG7